# RRN3
Type: protein
Organism: Homo sapiens
Identifier: Q9NYV6
Protein name: RNA polymerase I-specific transcription initiation factor RRN3

Targets:
1. RRN3 up-regulates the activity of RNA Polymerase I (complex) by relocalization. PMID 11250903
2. RRN3 up-regulates the activity of SL1 complex (complex) by relocalization. PMID 11250903